Compound: 5-Formyl-2-furoate
KEGG compound C20449
Also called: 5-Formyl-2-furancarboxylate; 5-Formylfuran-2-carboxylate

[Properties]
- Formula: C6H4O4
- Exact mass: 140.0110
- Mol weight: 140.09

[Reactions]
- 5-(Dihydroxymethyl)furan-2-carbaldehyde + Oxygen <=> 5-Formyl-2-furoate + Hydrogen peroxide (R10855, EC 1.1.3.47)
- 5-Formyl-2-furoate + H2O <=> 5-(Dihydroxymethyl)furan-2-carboxylate (R10856, EC 1.1.3.47)

[Cross-references]
- PubChem: 163312186
